iAB_RBC_283: Heme Biosynthesis
Organism: Homo sapiens
7 reactions and 6 genes.

- 2 5-Amino-4-oxopentanoate => 2 H2O + H+ + Porphobilinogen in the cytosol. Porphobilinogen synthase (EC 4.2.1.24), encoded by ALAD [Alad_AT1] or ALAD [Alad_AT2].
- H2O + 4 Porphobilinogen => Hydroxymethylbilane + 4 Ammonium in the cytosol. Hydroxymethylbilane synthase (EC 2.5.1.61, 4.3.1.8), encoded by HMBS [Hmbs_AT1].
- Hydroxymethylbilane => H2O + Uroporphyrinogen III in the cytosol. Uroporphyrinogen-III synthase (EC 4.2.1.75), encoded by UROS [Uros_AT1].
- 4 H+ + Uroporphyrinogen III => 4 CO2 + Coproporphyrinogen III in the cytosol. Uroporphyrinogen decarboxylase (uroporphyrinogen III) (EC 4.1.1.37), encoded by UROD [Urod_AT1].
- Coproporphyrinogen III + 2 H+ + O2 => 2 CO2 + 2 H2O + Protoporphyrinogen IX in the cytosol. Coproporphyrinogen oxidase (O2 required) (EC 1.3.3.3), encoded by CPOX [Cpox_AT1].
- 1.5 O2 + Protoporphyrinogen IX => 3 H2O + Protoporphyrin in the cytosol. Protoporphyrinogen oxidase (aerobic) (EC 1.3.3.4), no gene assigned.
- Fe2+ + Protoporphyrin => 2 H+ + Protoheme in the cytosol. Ferrochelatase (EC 4.99.1.1), encoded by FECH [Fech_AT1] or FECH [Fech_AT2].

Genes: CPOX, FECH, HMBS, ALAD, UROS, UROD